MNXR197531: 2-hydroxymuconate tautomerase

Reaction: (2Z,4E)-2-hydroxyhexa-2,4-dienedioate (MNXM1371231) = (3E)-2-oxohex-3-enedioate (MNXM739652)
Mass and charge balanced.
Compounds:
- (2Z,4E)-2-hydroxyhexa-2,4-dienedioate (MNXM1371231; chebi:28080), C6H4O5, charge -2, SMILES O=C([O-])/C=C/C=C(\O)C(=O)[O-]
- (3E)-2-oxohex-3-enedioate (MNXM739652; chebi:64908), C6H4O5, charge -2, SMILES O=C([O-])C/C=C/C(=O)C(=O)[O-]
EC numbers: 5.3.2.6 (2-hydroxymuconate tautomerase)

The same reaction in each source database:
- MetaCyc RXN-8529: (2Z,4E)-2-hydroxyhexa-2,4-dienedioate <=> (3E)-2-oxohex-3-enedioate
- Rhea 33431: (2Z,4E)-2-hydroxyhexa-2,4-dienedioate = (3E)-2-oxohex-3-enedioate
